Trichloroacetic Acid
Rattus norvegicus, Comparative Toxicogenomics Database, MeSH D014238

Trichloroacetic Acid results in increased expression of protein:
- Gpt, Hif1a, Il1b, Pcna, Vegfa (PMID 34794354)

Trichloroacetic Acid results in decreased expression of mRNA:
- C1qbp, Hspe1, Rps10 (PMID 14565619)

Trichloroacetic Acid results in increased expression of mRNA:
- Atp2a2, Sdha (PMID 14565619)

Trichloroacetic Acid results in decreased cleavage of protein:
- Casp3 (PMID 34794354)

Interactions in context:
- [diacerein co-treated with Fluorouracil] inhibits the reaction [Trichloroacetic Acid results in decreased cleavage of CASP3 protein] (PMID 34794354)
- diacerein inhibits the reaction [Trichloroacetic Acid results in decreased cleavage of CASP3 protein] (PMID 34794354)
- diacerein inhibits the reaction [Trichloroacetic Acid results in increased expression of GPT protein] (PMID 34794354)
- [diacerein co-treated with Fluorouracil] inhibits the reaction [Trichloroacetic Acid results in increased expression of HIF1A protein] (PMID 34794354)
- diacerein inhibits the reaction [Trichloroacetic Acid results in increased expression of HIF1A protein] (PMID 34794354)
- Fluorouracil inhibits the reaction [Trichloroacetic Acid results in increased expression of HIF1A protein] (PMID 34794354)
- [diacerein co-treated with Fluorouracil] inhibits the reaction [Trichloroacetic Acid results in increased expression of IL1B protein] (PMID 34794354)
- diacerein inhibits the reaction [Trichloroacetic Acid results in increased expression of IL1B protein] (PMID 34794354)
- [diacerein co-treated with Fluorouracil] inhibits the reaction [Trichloroacetic Acid results in increased expression of PCNA protein] (PMID 34794354)
- diacerein inhibits the reaction [Trichloroacetic Acid results in increased expression of PCNA protein] (PMID 34794354)
- Fluorouracil inhibits the reaction [Trichloroacetic Acid results in increased expression of PCNA protein] (PMID 34794354)
- [diacerein co-treated with Fluorouracil] inhibits the reaction [Trichloroacetic Acid results in increased expression of VEGFA protein] (PMID 34794354)
- diacerein inhibits the reaction [Trichloroacetic Acid results in increased expression of VEGFA protein] (PMID 34794354)

Effects on cell and tissue processes:
- diacerein inhibits the reaction [Trichloroacetic Acid results in increased apoptotic chromosome condensation], in Hepatocytes (PMID 34794354)
- [Fluorouracil co-treated with diacerein] inhibits the reaction [Trichloroacetic Acid results in increased apoptotic chromosome condensation], in Hepatocytes (PMID 34794354)
- Trichloroacetic Acid results in increased apoptotic chromosome condensation, in Hepatocytes (PMID 34794354)
- [diacerein co-treated with Fluorouracil] inhibits the reaction [[Trichloroacetic Acid results in increased detection of oxidative stress] which results in decreased abundance of Glutathione], in Liver (PMID 34794354)
- [diacerein co-treated with Fluorouracil] inhibits the reaction [[Trichloroacetic Acid results in increased detection of oxidative stress] which results in increased abundance of Malondialdehyde], in Liver (PMID 34794354)
- diacerein inhibits the reaction [[Trichloroacetic Acid results in increased detection of oxidative stress] which results in decreased abundance of Glutathione], in Liver (PMID 34794354)
- diacerein inhibits the reaction [[Trichloroacetic Acid results in increased detection of oxidative stress] which results in increased abundance of Malondialdehyde], in Liver (PMID 34794354)
- Fluorouracil inhibits the reaction [[Trichloroacetic Acid results in increased detection of oxidative stress] which results in increased abundance of Malondialdehyde], in Liver (PMID 34794354)
- Trichloroacetic Acid results in increased detection of oxidative stress, in Liver (PMID 34794354)
- [Trichloroacetic Acid results in increased detection of oxidative stress] which results in decreased abundance of Glutathione, in Liver (PMID 34794354)
- [Trichloroacetic Acid results in increased detection of oxidative stress] which results in increased abundance of Malondialdehyde, in Liver (PMID 34794354)
- diacerein inhibits the reaction [Trichloroacetic Acid results in increased leukocyte migration involved in inflammatory response], in Hepatocytes (PMID 34794354)
- [Fluorouracil co-treated with diacerein] inhibits the reaction [Trichloroacetic Acid results in increased leukocyte migration involved in inflammatory response], in Hepatocytes (PMID 34794354)
- Trichloroacetic Acid results in increased leukocyte migration involved in inflammatory response, in Hepatocytes (PMID 34794354)
- diacerein inhibits the reaction [Trichloroacetic Acid results in increased necrotic cell death], in Hepatocytes (PMID 34794354)
- [Fluorouracil co-treated with diacerein] inhibits the reaction [Trichloroacetic Acid results in increased necrotic cell death], in Hepatocytes (PMID 34794354)
- Trichloroacetic Acid results in increased necrotic cell death, in Hepatocytes (PMID 34794354)
